KANSL3: pathway-derived functional interactions
Reactome functional interaction network. Organism: Homo sapiens.

- KANSL3 acts on [catalysis] H4C1.
- KANSL3 is acted on by [expression control] JUND, NR3C1, SP1.
- KANSL3 is functionally linked, without direction, to [same complex, shared input] HCFC1, KANSL1, KANSL2, KAT8, MCRS1, OGT, PHF20, PHF20L1, WDR5.